Proposed steps in the PIK (A) and TMC (B) polyketide biosynthetic pathway
Thioesterase Domain Swapping of a Linear Polyketide Tautomycetin with a Macrocyclic Polyketide Pikromycin in Streptomyces sp. CK4412. Ashootosh Tripathi, et al. J Ind Microbiol Biotechnol. ;43(8):1189-1193. PMC4939285, F1

Proposed steps in the PIK (A) and TMC (B) polyketide biosynthetic pathway. KS= ketosynthase, AT= acyltransferase, ACP= acyl carrier protein, DH= dehydratase, KR= ketoreductase, ER= enoylreductase, TE= thioesterase. Domains predicted to be inactive are crossed out. Domains that are active but not utilized are indicated with a star.
